A drug

[Properties]
* Formula: C6464H9932N1708O2010S46
* Exact mass: 145115.4623
* Mol weight: 145205.33
* Type: Peptide Monoclonal antibody
* Sequence: (Heavy chain) QVQLQESGPG LVKPSETLSL TCTVSGGSIS IYYWSWIRQP PGKGLEWIGY VYYSGSTNYN PSLKSRVTIS VDTSKNQFSL KLNSVTAADT AVYYCARGGY DFWSGYFDYW GQGTLVTVSS ASTKGPSVFP LAPCSRSTSE STAALGCLVK DYFPEPVTVS WNSGALTSGV HTFPAVLQSS GLYSLSSVVT VPSSNFGTQT YTCNVDHKPS NTKVDKTVER KCCVECPPCP APPVAGPSVF LFPPKPKDTL MISRTPEVTC VVVDVSHEDP EVQFNWYVDG VEVHNAKTKP REEQFNSTFR VVSVLTVVHQ DWLNGKEYKC KVSNKGLPAP IEKTISKTKG QPREPQVYTL PPSREEMTKN QVSLTCLVKG FYPSDIAVEW ESNGQPENNY KTTPPMLDSD GSFFLYSKLT VDKSRWQQGN VFSCSVMHEA LHNHYTQKSL SLSPGK (Light chain) EIVMTQSPAT LSVSPGERAT LSCRASQSVD SNLAWYRQKP GQAPRLLIYG ASTRATGIPA RFSGSGSGTE FTLTISSLQS EDFAVYYCQQ YINWPPITFG QGTRLEIKRT VAAPSVFIFP PSDEQLKSGT ASVVCLLNNF YPREAKVQWK VDNALQSGNS QESVTEQDSK DSTYSLSSTL TLSKADYEKH KVYACEVTHQ GLSSPVTKSF NRGEC (Disulfide bridge: H22-H95, H147-H203, H260-H320, H366-H424, H222-H'222, H223-H'223, H226-H'226, H229-H'339, L23-L88, L135-L195, H134-L215)

[Efficacy]
* Antineoplastic, Anti-hepatocyte growth factor antibody

[Targets]
* HGF

[Pathways of the targets]
* Focal adhesion (hsa04510)
* Pathways in cancer (hsa05200)

Name of this drug: Rilotumumab (USAN/INN)
KEGG drug D09659

[Classification]
* Target-based classification of drugs > Signaling molecules and receptors > Cytokines > Growth factors (RTK-binding) > HGF

[Cross-references]
* CAS: 872514-65-3
* PubChem: 124490399
